CYP26B1 (Cytochrome P450 26B1, Q9NR63), Homo sapiens
====================================================

Lipid metabolism enzyme curated in SwissLipids (SLP:000001876). Curated reactions: 1.

- all-trans-retinoate + O2 + reduced [NADPH—hemoprotein reductase] => all-trans-4-hydroxyretinoate + H+ + H2O + oxidized [NADPH—hemoprotein reductase] [RHEA:51985]